MIR3129 (Homo sapiens): relations recorded in Comparative Toxicogenomics Database

MIR3129 is affected by chromium(6+) [PMID 35101437].